anandamide
Ovis aries, Comparative Toxicogenomics Database, MeSH C078814

Anandamide results in decreased expression of mRNA:
- FSHB, GNRHR, LHB (PMID 32316539)

Anandamide results in decreased expression of protein:
- FSHB, GNRHR (PMID 32316539)
